KAT8: pathway-derived functional interactions
Reactome functional interaction network. Organism: Homo sapiens.

- KAT8 acts on [activation] TP53.
- KAT8 acts on [catalysis] H4C1.
- KAT8 is acted on by [expression control] ZEB1.
- KAT8 is functionally linked, without direction, to [same complex, shared input] HCFC1, KANSL1, KANSL2, KANSL3, MCRS1, OGT, PHF20, PHF20L1, WDR5.
- KAT8 is functionally linked, without direction, to [same complex] MSL1, MSL2, MSL3.